(-)-alpha-cuprenene synthase
Rhea reaction RHEA:32027

Enzyme classification: EC 4.2.3.95, (-)-alpha-cuprenene synthase
Equation: (2E,6E)-farnesyl diphosphate = (-)-alpha-cuprenene + diphosphate
Left side:
- (2E,6E)-farnesyl diphosphate [2-trans,6-trans-farnesyl diphosphate(3−)]: CHEBI:175763; formula C15H25O7P2, charge -3; SMILES CC(C)=CCC/C(C)=C/CC/C(C)=C/COP(=O)([O-])OP(=O)([O-])[O-]
Right side:
- (-)-alpha-cuprenene [(−)-α-cuprenene]: CHEBI:63701; formula C15H24, charge 0; SMILES CC1=CC=C([C@@]2(C)CCCC2(C)C)CC1
- diphosphate [diphosphate(3−)]: CHEBI:33019; formula HO7P2, charge -3; SMILES O=P([O-])([O-])OP(=O)([O-])O
Reaction SMILES (left to right): CC(C)=CCC/C(C)=C/CC/C(C)=C/COP(=O)([O-])OP(=O)([O-])[O-]>>CC1=CC=C([C@@]2(C)CCCC2(C)C)CC1.O=P([O-])([O-])OP(=O)([O-])O
Status: approved, chemically balanced.
Gene Ontology function: GO:0102885 alpha-cuprenene synthase activity
Cross-references: MetaCyc RXN-8426; KEGG R09895

Enzymes curated in Swiss-Prot (1 proteins, 1 organisms):
- Arabidopsis thaliana (Mouse-ear cress): BS, Alpha-barbatene synthase (Q4KSH9; physiological direction left-to-right; experimental; PMID:15918888)

Literature: PMID:20419721
